MNXR111541: paraxanthine:oxygen oxidoreductase (N1-demethylating)

Reaction: formaldehyde (MNXM1364673) + NADP(+) (MNXM5) + 7-methylxanthine (MNXM628) + H2O (WATER) = H(+) (MNXM1) + O2 (MNXM735438) + NADPH (MNXM738702) + 1,7-dimethylxanthine (MNXM758)
Mass and charge balanced.
EC numbers: 1.13.12.-; 1.14.13.178 (methylxanthine N(1)-demethylase)

The same reaction in each source database:
- KEGG R07958 (paraxanthine:oxygen oxidoreductase (N1-demethylating)): 1,7-Dimethylxanthine + NADPH + H+ + Oxygen <=> 7-Methylxanthine + NADP+ + Formaldehyde + H2O
- Rhea 36283: 1,7-dimethylxanthine + NADPH + O2 + H(+) = 7-methylxanthine + formaldehyde + NADP(+) + H2O
- ModelSEED rxn07748 (R07958; paraxanthine N1-demethylase (NADPH)): NADPH + O2 + H+ + Paraxanthine = H2O + NADP + Formaldehyde + 7-Methylxanthine
- VMH PXNTHNOR: Nicotinamide adenine dinucleotide phosphate - reduced + O2 + h + Paraxanthine => Water + Nicotinamide adenine dinucleotide phosphate + formaldehyde + 7-Methylxanthine
